Tmem38b (MGI:MGI:1098718)
Organism: Mus musculus
Type: Gene Ontology causal activity model

Annotated activities:
- Tmem38b acts causally upstream of or within regulation of cardiac muscle contraction by regulation of the release of sequestered calcium ion [PMID 17611541]
- Tmem38b acts causally upstream of or within ossification [PMID 27188440]
- Tmem38b acts causally upstream of or within bone development (occurs in long bone) [PMID 27188440]
- Tmem38b acts causally upstream of or within lung alveolus development [PMID 19515693]
- Tmem38b acts causally upstream of or within extracellular matrix constituent secretion (occurs in osteoblast; input Collagen) [PMID 27188440]
- Tmem38b acts causally upstream of or within release of sequestered calcium ion into cytosol by sarcoplasmic reticulum [PMID 17611541]
- Tmem38b acts causally upstream of or within cellular response to caffeine [PMID 17611541]
- Tmem38b acts causally upstream of or within release of sequestered calcium ion into cytosol by endoplasmic reticulum (occurs in osteoblast) [PMID 27188440]
- Tmem38b acts causally upstream of or within bone mineralization [PMID 27188440]
- Tmem38b acts causally upstream of or within endoplasmic reticulum organization (occurs in osteoblast) [PMID 27188440]
- Tmem38b acts causally upstream of or within lung epithelial cell differentiation (occurs in pulmonary alveolar type 2 cell) [PMID 19515693]
- Tmem38b acts causally upstream of or within phospholipid biosynthetic process (occurs in lung) [PMID 19515693]
- Tmem38b acts causally upstream of or within release of sequestered calcium ion into cytosol (occurs in pulmonary alveolar type 2 cell) [PMID 19515693]
- Tmem38b acts causally upstream of or within endoplasmic reticulum organization (occurs in cardiac muscle cell) [PMID 17611541]
- Tmem38b acts causally upstream of or within secretion by lung epithelial cell involved in lung growth (occurs in lung) [PMID 19515693]
Other statements:
- Tmem38b (located in endoplasmic reticulum membrane (part of brain)) [PMID 17611541]